Cadmium
Enchytraeus buchholzi, Comparative Toxicogenomics Database, MeSH D002104

Cadmium results in increased expression of:
- CRP (PMID 15451169)
